Relations of Homo sapiens KRTAP26-1 in Comparative Toxicogenomics Database, through Pathway Commons
This database curates links between chemicals and genes. Its gene-to-gene pairs are inferred by rule, often only because both genes are linked to the same chemical, so the cited papers may not show a direct effect.

KRTAP26-1 is affected by CGP 52608 [PMID 28238834]; benzo[a]pyrene [PMID 27901495]; permethrin [PMID 37047231]; valproic acid [PMID 29154799].
KRTAP26-1 is in a complex with RORA.